Relations of Homo sapiens RPL23AP53 in Comparative Toxicogenomics Database, through Pathway Commons

RPL23AP53 is affected by 5-aza-2'-deoxycytidine [PMID 23300844]; benzo[a]pyrene [PMID 32234424]; bisphenol A [PMID 25047013]; cisplatin [PMID 23300844]; doxorubicin [PMID 25529476]; valproic acid [PMID 29154799].